Enzyme: methylenediurea deaminase
EC 3.5.3.21
Class: Hydrolases > Acting on carbon-nitrogen bonds, other than peptide bonds > In linear amidines
Systematic name: methylenediurea aminohydrolase
Also called: methylenediurease

[Reaction]
methylenediurea + 2 H2O = N-(hydroxymethyl)urea + 2 NH3 + CO2 (overall reaction)
(1a) methylenediurea + H2O = N-(carboxyaminomethyl)urea + NH3
(1b) N-(carboxyaminomethyl)urea = N-(aminomethyl)urea + CO2 (spontaneous)
(1c) N-(aminomethyl)urea + H2O = N-(hydroxymethyl)urea + NH3 (spontaneous)

[Reactions in KEGG]
Methylenediurea + H2O <=> N-(Carboxyaminomethyl)urea + Ammonia (R05170)
N-(Carboxyaminomethyl)urea <=> N-(Aminomethyl)urea + CO2 (R05171)
N-(Aminomethyl)urea + H2O <=> N-(Hydroxymethyl)urea + Ammonia (R05172)
Methylenediurea + 2 H2O <=> N-(Hydroxymethyl)urea + CO2 + 2 Ammonia (R05169)

[Substrates]
methylenediurea; H2O; N-(carboxyaminomethyl)urea; N-(aminomethyl)urea

[Products]
N-(hydroxymethyl)urea; NH3; CO2; N-(carboxyaminomethyl)urea; N-(aminomethyl)urea

[Comment]
Methylenediurea is hydrolysed and decarboxylated to give an aminated methylurea, which then spontaneously hydrolyses to hydroxymethylurea. The enzyme from Ochrobactrum anthropi also hydrolyses dimethylenetriurea and trimethylenetetraurea as well as ureidoglycolate, which is hydrolysed to urea and glyoxylate, and allantoate, which is hydrolysed to ureidoglycolate, ammonia and carbon dioxide.

[History]
EC 3.5.3.21 created 1999

[References]
Jahns T et al. Purification and characterisation of an enzyme from a strain of Ochrobactrum anthropi that degrades condensation products of urea and formaldehyde (ureaform). Can J Microbiol 43:1111-1117 (1997)
